Organism: Danio rerio (Zebrafish) (Brachydanio rerio)

Member: GPI alpha-1,2-mannosyltransferase 3, gene pigb, UniProt Q7SXZ1, EC 2.4.1.-
  a 2-acyl-6-[alpha-D-mannosyl-(1->6)-2-phosphoethanolamine-alpha-D-mannosyl-(1->4)-alpha-D-glucosaminyl]-1-(1-radyl,2-acyl-sn-glycero-3-phospho)-1D-myo-inositol + a di-trans,poly-cis-dolichyl beta-D-mannosyl phosphate => a 2-acyl-6-[alpha-D-mannosyl-(1->2)-alpha-D-mannosyl-(1->6)-2-phosphoethanolamine-alpha-D-mannosyl-(1->4)-alpha-D-glucosaminyl]-1-(1-radyl,2-acyl-sn-glycero-3-phospho)-1D-myo-inositol + a di-trans,poly-cis-dolichyl phosphate + H(+) [RHEA:61004]
  a 2-acyl-6-[alpha-D-mannosyl-(1->6)-alpha-D-mannosyl-(1->4)-alpha-D-glucosaminyl]-1-(1-radyl,2-acyl-sn-glycero-3-phospho)-1D-myo-inositol + a di-trans,poly-cis-dolichyl beta-D-mannosyl phosphate => a 2-acyl-6-(alpha-D-mannosyl-(1->2)-alpha-D-mannosyl-(1->6)-alpha-D-mannosyl-(1->4)-alpha-D-glucosaminyl)-1-(1-radyl,2-acyl-sn-glycero-3-phospho)-1D-myo-inositol + a di-trans,poly-cis-dolichyl phosphate + H(+) [RHEA:61000]
  Location: Endoplasmic reticulum membrane; Multi-pass membrane protein
  Evidence for the pathway: by similarity
Member: GPI alpha-1,4-mannosyltransferase I, catalytic subunit, gene pigm, UniProt Q7T310, EC 2.4.1.-
  a 2-acyl-6-alpha-D-glucosaminyl-1-(1-radyl,2-acyl-sn-glycero-3-phospho)-1D-myo-inositol + a di-trans,poly-cis-dolichyl beta-D-mannosyl phosphate => a 2-acyl-6-(alpha-D-mannosyl-(1->4)-alpha-D-glucosaminyl)-1-(1-radyl,2-acyl-sn-glycero-3-phospho)-1D-myo-inositol + a di-trans,poly-cis-dolichyl phosphate + H(+) [RHEA:60500]
  Location: Endoplasmic reticulum membrane; Multi-pass membrane protein
  Evidence for the pathway: by similarity

Pathway: glycosylphosphatidylinositol-anchor biosynthesis (glycolipid biosynthesis) in Danio rerio (Zebrafish) (Brachydanio rerio).
